Lcn8, lipocalin 8 (Mus musculus)

Lipid-related gene in the LIPID MAPS Proteome Database (LMP003532). Gene ID 78076. UniProt Q924P3.

Synonyms: 9230106L18Rik; EP17; Lcn5; mEP17
Alternate names: epididymal-specific lipocalin-8; lipocalin 5; epididymal 17 kDa lipocalin
Map Location: 2 A3 2
Function: May play a role in male fertility. May act as a retinoid carrier protein within the epididymis.
Similarity: Belongs to the calycin superfamily. Lipocalin family. {ECO:0000305}.
Subcellular Location: Secreted {ECO:0000250}.
Tissue Specificity: Predominantly expressed in epididymis. {ECO:0000269 PubMed:11181548}.
GO process: response to hormone (IDA); transport (IEA)
GO component: extracellular region (IEA)
Domains: Calycin; Calycin-like; Lipocalin/cytosolic fatty-acid binding domain